Post-diapause transcriptomic restarts: insight from a high-latitude copepod
Post-diapause transcriptomic restarts: insight from a high-latitude copepod. Vittoria Roncalli, et al. BMC Genomics. 2021;22:409. PMC8176732, F3

Ecdysteroid signaling pathway in N. flemingeri adult females during diapause termination. Schematic representation of the ecdysteroid signaling cascade (adapted from Hwang []). Heatmaps show relative expression (z-score) of the N. flemingeri genes in females from T0 to T14d. All genes shown were identified as DEGs
